Text mining of the figure suggests these Mus musculus genes: Notch2, Notch4, Notch3, Notch1

Caption: Model of the canonical Notch signaling pathway in mouse and human mammary gland epithelial cell development. The Notch pathway has dual functions in mammary gland epithelial cells. In basal cells, DLL1 and Notch1 are necessary to maintain the activity and self-renewal ability of MaSCs, and inhibition of Notch signaling leads to abnormal MaSCs expansion. In addition, Notch2/3/4 and Cbf1 could promote luminal progenitor cell differentiation towards the luminal cell lineage
Paper: Mammary Development and Breast Cancer: a Notch Perspective. Weizhen Chen, et al. J Mammary Gland Biol Neoplasia. 2021;26(3):309-320. PMC8566423, F3
Pathway figure: Mammary Development and Breast Cancer: a Notch Perspective
